Ortholog: sacPA operon transcriptional antiterminator
KEGG ortholog K26932
Symbol: sacT

Functional classification
KEGG Orthology (KO) > Brite Hierarchies > Protein families: genetic information processing > Transcription factors
Transcription factors > Prokaryotic type > Other transcription factors > BglG family

Genes in model organisms
Bacillus subtilis subsp. subtilis 168: sacT

Cross-references
COG: COG3711

References
Debarbouille M et al. The sacT gene regulating the sacPA operon in Bacillus subtilis shares strong homology with transcriptional antiterminators. J Bacteriol 172:3966-73 (1990) PMID:2163394
